SMKR1 (Homo sapiens): relations recorded in Comparative Toxicogenomics Database
This database curates links between chemicals and genes. Its gene-to-gene pairs are inferred by rule, often only because both genes are linked to the same chemical, so the cited papers may not show a direct effect.

SMKR1 has its expression controlled by NOG [PMID 27188386].
SMKR1 is affected by 17beta-estradiol [PMID 31614463]; N(alpha)-methyl-L-tryptophan [PMID 31054353]; all-trans-retinoic acid [PMID 23724009]; cadmium dichloride [PMID 26472689]; cisplatin [PMID 27392435]; dorsomorphin [PMID 27188386]; entinostat [PMID 27188386]; mercury dibromide [PMID 26272509, 27188386]; methylmercury chloride [PMID 28001369]; p-chloromercuribenzoic acid [PMID 27188386]; valproic acid [PMID 24383497, 26272509, 27188386, 28001369].